Organism: Catharanthus roseus (Madagascar periwinkle) (Vinca rosea)

Member: Tabersonine 16-O-methyltransferase, gene 16OMT, UniProt B0EXJ8, EC 2.1.1.94
  16-hydroxytabersonine + S-adenosyl-L-methionine = 16-methoxytabersonine + S-adenosyl-L-homocysteine + H(+) [RHEA:20992] PMID:18053006
  Location: Cytoplasm
  Function: 16-O-methyltransferase involved in the biosynthesis of vindoline. Highly specific for 16-hydroxytabersonine. No activity with tabersonine, 3-hydroxytyramine, 4-hydroxytyramine, 5-hydroxytryptamine (5HT), 2,3-dihydro-3-hydroxytabersonine, lochnericine, hoerhammericine, 16-hydroxy-2,3-dihydro-3-hydroxytabersonine, 16-hydroxylochnericine, 16-hydroxyhoerhammericine, quercetin, kaempferol and caffeic acid as substrates.
Member: Tabersonine 16-hydroxylase 1, gene CYP71D12, UniProt P98183, EC 1.14.14.103
  (-)-tabersonine + reduced [NADPH--hemoprotein reductase] + O2 = 16-hydroxytabersonine + oxidized [NADPH--hemoprotein reductase] + H2O + H(+) [RHEA:14133] PMID:12228585, PMID:24108213
  Cofactors: heme
  Location: Endoplasmic reticulum membrane; Single-pass membrane protein
  Evidence for the pathway: curator inference
Member: Tabersonine 3-oxygenase, gene CYP71D1V2, UniProt I1TEM1, EC 1.14.14.50
  16-methoxytabersonine + reduced [NADPH--hemoprotein reductase] + O2 = (3R)-1,2-didehydro-3-hydroxy-16-methoxy-2,3-dihydrotabersonine + oxidized [NADPH--hemoprotein reductase] + H2O + H(+) [RHEA:52480] PMID:25918424
  (-)-tabersonine + reduced [NADPH--hemoprotein reductase] + O2 = (3R)-1,2-didehydro-3-hydroxy-2,3-dihydrotabersonine + oxidized [NADPH--hemoprotein reductase] + H2O + H(+) [RHEA:55024] PMID:25918424
  Cofactors: heme
  Location: Endoplasmic reticulum membrane; Single-pass membrane protein
Member: Deacetoxyvindoline 4-hydroxylase, gene D4H, UniProt O04847, EC 1.14.11.20
  deacetoxyvindoline + 2-oxoglutarate + O2 = 4-O-deacetylvindoline + succinate + CO2 [RHEA:18973] PMID:8449913, PMID:9290645
  Cofactors: Fe cation, L-ascorbate
  Location: Cytoplasm. Nucleus
Member: Deacetylvindoline O-acetyltransferase, gene DAT, UniProt Q9ZTK5, EC 2.3.1.107
  4-O-deacetylvindoline + acetyl-CoA = vindoline + CoA [RHEA:24496] PMID:11154328, PMID:2350183
  Location: Cytoplasm. Nucleus
  Function: Involved in the biosynthesis of vindoline, a precursor of vinblastine and vincristine.
  Evidence for the pathway: experimental (PMID:11154328, PMID:2350183)
Member: 3-hydroxy-16-methoxy-2,3-dihydrotabersonine N-methyltransferase, gene NMT, UniProt W5U2K2, EC 2.1.1.99
  (3R)-3-hydroxy-16-methoxy-2,3-dihydrotabersonine + S-adenosyl-L-methionine = deacetoxyvindoline + S-adenosyl-L-homocysteine + H(+) [RHEA:11336] PMID:20956330, PMID:21802100
  Regulation: Inhibited by gamma-tocopherol.
  Location: Thylakoid. Peroxisome
Member: Perivine-Nbeta-methyltransferase, gene PeNMT, UniProt A0A8X8M505, EC 2.1.1.-
  perivine + S-adenosyl-L-methionine => vobasine + S-adenosyl-L-homocysteine + 2 H(+) [RHEA:76147] PMID:35671807
  Location: Vacuole membrane
  Evidence for the pathway: experimental (PMID:35671807)
Member: 16-methoxy-2,3-dihydro-3-hydroxytabersonine synthase, gene T3R, UniProt A0A161CAI1, EC 1.1.99.41
  (3R)-3-hydroxy-16-methoxy-2,3-dihydrotabersonine + A = (3R)-1,2-didehydro-3-hydroxy-16-methoxy-2,3-dihydrotabersonine + AH2 [RHEA:52484] PMID:25918424
  (3R)-3-hydroxy-2,3-dihydrotabersonine + A = (3R)-1,2-didehydro-3-hydroxy-2,3-dihydrotabersonine + AH2 [RHEA:55388] PMID:25918424
  Cofactors: Zn(2+)
Member: Picrinine-N-methytransferase TMT2, gene TMT2, UniProt A0A8X8M4T9, EC 2.1.1.-
  picrinine + S-adenosyl-L-methionine => ervincine + S-adenosyl-L-homocysteine + H(+) [RHEA:76143] PMID:35166361
  Location: Vacuole membrane
  Evidence for the pathway: experimental (PMID:35166361)
Member: Gamma-tocopherol methyltransferase, chloroplastic, gene TMT3, UniProt A0A8X8M4W6, EC 2.1.1.-
  picrinine + S-adenosyl-L-methionine => ervincine + S-adenosyl-L-homocysteine + H(+) [RHEA:76143]
  Location: Plastid, chloroplast inner membrane
  Evidence for the pathway: by similarity
Member: Picrinine-N-methytransferase TMT4, gene TMT4, UniProt A0A8X8M501, EC 2.1.1.-
  picrinine + S-adenosyl-L-methionine => ervincine + S-adenosyl-L-homocysteine + H(+) [RHEA:76143] PMID:35166361
  Location: Vacuole membrane
  Function: S-adenosyl-L-methionine-dependent N-methyltransferase involved in the biosynthesis of biologically active monoterpenoid indole alkaloids (MIAs) natural products including vindoline (PubMed:35166361). Catalyzes the conversion of picrinine to N-methylpicrinine (ervincine) (PubMed:35166361).
  Evidence for the pathway: experimental (PMID:35166361)

Pathway: vindoline biosynthesis (alkaloid biosynthesis) in Catharanthus roseus (Madagascar periwinkle) (Vinca rosea).
